NGFR (Homo sapiens): relations recorded in Comparative Toxicogenomics Database
Pathway Commons computed the links between genes from records about chemicals. Many just mean that two genes share a chemical or a treatment in the cited papers.

NGFR changes the state of CASP3 [PMID 11830582, 24244623]; PARP1 [PMID 21796402]; PTK2 [PMID 24244623].
NGFR controls expression of GDF15 [PMID 21097678].
NGFR has its expression controlled by ELAVL1 [PMID 18056468]; INS [PMID 28628672]; MAPK11 [PMID 18056468]; MAPK14 [PMID 18056468]; MAPKAPK2 [PMID 18056468]; MAPKAPK3 [PMID 18056468]; MIR137 [PMID 25505154]; NGF [PMID 24244623, 29407470]; NGFR-AS1 [PMID 33656867]; NOG [PMID 27188386]; TGFB1 [PMID 30165855].
NGFR has its state changed by SLC22A6 [PMID 12388633, 18056468]; SLC22A9 [PMID 12388633, 18056468].
NGFR is affected by 17beta-estradiol [PMID 20106945, 21632981, 23373633, 25210133, 30165855, 32145629]; 2,3,7,8-tetrachlorodibenzodioxine [PMID 20106945, 21632981]; 3-isobutyl-1-methyl-7H-xanthine [PMID 28628672]; Copper [PMID 30911355]; FR900359 [PMID 37730182]; Licochalcone B [PMID 33647349]; N(alpha)-methyl-L-tryptophan [PMID 31054353]; N-Nitrosopyrrolidine [PMID 32234424]; N-methyl-4-phenylpyridinium [PMID 24810058]; Nicotine [PMID 30076938]; O-methyleugenol [PMID 32234424]; Resveratrol [PMID 25505154]; SB-202190 [PMID 18056468]; acetylsalicylic acid [PMID 17447067]; acrolein [PMID 32699268]; acrylamide [PMID 32763439]; aflatoxin B1 [PMID 21632981, 22100608, 32234424]; aldehyde [PMID 25014914]; all-trans-retinoic acid [PMID 24190996]; alpha-pinene [PMID 32699268]; aristolochic acid A [PMID 33212167]; benzo[a]pyrene [PMID 20106945, 21839799, 21964900, 26001963, 27901495, 32234424 and 2 more]; bisphenol A [PMID 20170705, 28628672]; butanal [PMID 26079696]; cadmium dichloride [PMID 21796402].
NGFR is affected by calcitriol [PMID 8883959, 26485663]; cannabidiol [PMID 33244087]; celecoxib [PMID 17447067]; chelator [PMID 30911355]; cisplatin [PMID 27392435]; clothianidin [PMID 29044138]; curcumin [PMID 33539684]; cyclosporin A [PMID 20106945, 24244623]; dexamethasone [PMID 28628672]; dibenz[a,h]anthracene [PMID 16269432]; dorsomorphin [PMID 27188386]; doxorubicin [PMID 29803840, 30031762]; ethanol [PMID 28986285]; fenoprofen [PMID 17409433]; flurbiprofen [PMID 17409433, 17447067, 18056468, 21097678]; fonofos [PMID 22847954]; genistein [PMID 26865667, 32186404]; glyceollin [PMID 19797619]; ibuprofen [PMID 17409433, 17447067, 18056468, 21097678]; indometacin [PMID 28628672]; iron dichloride [PMID 35984750]; ketoprofen [PMID 17409433]; manganese(II) chloride [PMID 27913844]; methotrexate [PMID 24449571]; methylmercury chloride [PMID 28001369].
NGFR is affected by naproxen [PMID 17409433]; oxaprozin [PMID 17409433]; ozone [PMID 32699268]; panobinostat [PMID 26272509, 27188386]; paracetamol [PMID 17088403, 29067470, 33387578]; parathion [PMID 22847954]; pentanal [PMID 26079696]; pesticide [PMID 28396702]; propanal [PMID 26079696]; sodium arsenite [PMID 29301061]; sulforaphane [PMID 29407470]; sulindac sulfone [PMID 17447067]; terbufos [PMID 22847954]; trametinib [PMID 30339727]; trichostatin A [PMID 24935251, 26272509, 27188386]; triclosan [PMID 30510588]; tris(2-butoxyethyl) phosphate [PMID 29024780]; urethane [PMID 28818685]; valproic acid [PMID 10689198, 23179753, 24896083, 24935251, 25979313, 26272509 and 3 more]; volatile organic compound [PMID 32699268]; vorinostat [PMID 26272509, 27188386].
NGFR is in a complex with ELAVL1.